MetaCyc pathway: salicylate degradation IV

5 reactions in ModelSEED biochemistry, ordered through shared intermediates.

1. rxn21406 | RXN-11113.c | ATP + H+ + SALC <=> PPi + salicylate-adenylate
2. rxn22090 | salicylyl-CoA synthase | CoA + salicylate-adenylate <=> AMP + H+ + 2-hydroxybenzoyl-CoA
3. rxn22091 | salicylyl-CoA 5-hydroxylase | NADH + O2 + H+ + 2-hydroxybenzoyl-CoA => H2O + NAD + gentisyl-CoA | EC 1.14.13.209
4. rxn22092 | gentisyl-CoA hydrolase | H2O + gentisyl-CoA => CoA + H+ + Gentisate | dG'0 -7.0 +/- 0.4 kcal/mol (eQuilibrator)
5. rxn01919 | Gentisate:oxygen 1,2-oxidoreductase (decyclizing) | O2 + Gentisate => H+ + Maleylpyruvate | EC 1.13.11.4

Classes: Salicylate Degradation; Aromatic Compound Degradation; Degradation/Utilization/Assimilation